# Heat shock protein HspQ (hspQ, b0966, UniProt P0AB20)

Organism: Escherichia coli K-12 MG1655
General function: response to heat
Specific function: Involved in the degradation of certain denaturated proteins, including DnaA, during heat shock stress.

## Gene Ontology
Function: cytoplasm; DNA binding; response to heat